Cav-1 and vascular smooth muscle cells
The role of caveolin-1 in atherosclerosis and its molecular mechanism. Xuan Liu, et al. Lipids Health Dis. 2026;25(NA). PMC13270687, F3

Cav-1 and vascular smooth muscle cells. Ang II binding to AT1R activates the ERK1/2-MAPK signaling pathway, promoting VSMC proliferation. Cav-1 inhibits this process through: ① recruiting E3 ubiquitin ligases to accelerate epidermal growth factor receptor degradation; ② binding to and inhibiting ERK1/2 and Src activity; ③ sequestering AT1R within caveolae, thereby preventing its interaction with upstream ligands and downstream effectors. These mechanisms collectively terminate proliferative signaling and contribute to plaque stabilization

Text mining of the figure suggests these Homo sapiens genes: ANGPT2, VPS51, EGFR, SRC, FGR, FYN, YES1, MAPK3, EPHB1, KCNH8, MYC
